(3R)-2'-hydroxyisoflavanone reductase
Rhea reaction RHEA:35403

Enzyme classification: EC 1.1.1.348, (3R)-2'-hydroxyisoflavanone reductase
Equation: (3R,4R)-7,2'-dihydroxy-4'-methoxyisoflavanol + NADP(+) = (3R)-vestitone + NADPH + H(+)
Left side:
- (3R,4R)-7,2'-dihydroxy-4'-methoxyisoflavanol: CHEBI:72646; formula C16H16O5, charge 0; SMILES COc1ccc([C@@H]2COc3cc(O)ccc3[C@@H]2O)c(O)c1
- NADP(+) [NADP(3−)]: CHEBI:58349; formula C21H25N7O17P3, charge -3; SMILES NC(=O)c1ccc[n+]([C@@H]2O[C@H](COP(=O)([O-])OP(=O)([O-])OC[C@H]3O[C@@H](n4cnc5c(N)ncnc54)[C@H](OP(=O)([O-])[O-])[C@@H]3O)[C@@H](O)[C@H]2O)c1
Right side:
- (3R)-vestitone [vestitone]: CHEBI:16786; formula C16H14O5, charge 0; SMILES COc1ccc([C@@H]2COc3cc(O)ccc3C2=O)c(O)c1
- NADPH [NADPH(4−)]: CHEBI:57783; formula C21H26N7O17P3, charge -4; SMILES NC(=O)C1=CN([C@@H]2O[C@H](COP(=O)([O-])OP(=O)([O-])OC[C@H]3O[C@@H](n4cnc5c(N)ncnc54)[C@H](OP(=O)([O-])[O-])[C@@H]3O)[C@@H](O)[C@H]2O)C=CC1
- H(+) [hydron]: CHEBI:15378; formula H, charge 1; SMILES [H+]
Reaction SMILES (left to right): COC1=CC=C([C@@H]2COC3=CC(O)=CC=C3[C@@H]2O)C(O)=C1.NC(=O)C1=CC=C[N+]([C@@H]2O[C@H](COP(=O)([O-])OP(=O)([O-])OC[C@H]3O[C@@H](N4C=NC5=C4N=CN=C5N)[C@H](OP(=O)([O-])[O-])[C@@H]3O)[C@@H](O)[C@H]2O)=C1>>COC1=CC=C([C@@H]2COC3=CC(O)=CC=C3C2=O)C(O)=C1.NC(=O)C1=CN([C@@H]2O[C@H](COP(=O)([O-])OP(=O)([O-])OC[C@H]3O[C@@H](N4C=NC5=C4N=CN=C5N)[C@H](OP(=O)([O-])[O-])[C@@H]3O)[C@@H](O)[C@H]2O)C=CC1.[H+]
Status: approved, chemically balanced.
Gene Ontology function: GO:0140860 (3R)-2'-hydroxyisoflavanone reductase (NADP+) activity
Cross-references: MetaCyc RXN-3601; KEGG R07737
Specific form of: a (3R,4R)-4,2'-dihydroxyisoflavan + NADP(+) = a (3R)-2'-hydroxyisoflavanone + NADPH + H(+) (RHEA:56284)

Literature: PMID:7625843, PMID:17433362, PMID:7805842, PMID:8071365
